tRNA(Ser)
Type: small molecule
Organism: Homo sapiens
Identifier: CHEBI:29179

Targets:
tRNA(Ser) (small molecule) up-regulates the quantity of Ser-tRNA(Ser) (small molecule) as its precursor. PMID 24095058